DUMP biosynthesis in Thermococcus sibiricus (strain DSM 12597 / MM 739)

Class: Pyrimidine metabolism

Sub-pathway: dUMP from dCTP (dUTP route)
Step 1 of 2: dCTP deaminase, gene dcd (TSIB_0386), UniProt C6A1F7, EC 3.5.4.13
  dCTP + H2O + H(+) = dUTP + NH4(+) [RHEA:22680]
  Function: Catalyzes the deamination of dCTP to dUTP.
  Evidence for the pathway: by sequence model
